DMAIII (cpd26866) in ModelSEED biochemistry

formula C2H7AsO, charge 0, mass 122.0; SMILES C[As](C)O; InChIKey VDEGQTCMQUFPFH-UHFFFAOYSA-N

Synonyms: DMAsIII; Dimethylarsinous acid; dimethylarsinous acid; dimethylarsonite; dimethylarsonous acid

KEGG C20300; MetaCyc DIMETHYLARSINOUS-ACID

Formed in:
- 3 H+ + Cacodylate => H2O + DMAIII (rxn24216)
- H+ + Cacodylate + Donor-H2 <=> H2O + Acceptor + DMAIII (rxn46284)
- H2O + H+ + a dimethylarsenite-[arsenite methyltransferase] <=> DMAIII + an [arsenite methyltransferase] (rxn57777)
- H2O + S-Adenosyl-L-methionine + Red-Thioredoxin + monomethylarsino-diglutathione <=> S-Adenosyl-homocysteine + 2 GSH + H+ + DMAIII + Ox-Thioredoxin (rxn58431)
- H2O + 2 S-Adenosyl-L-methionine + 2 Red-Thioredoxin + arsenic triglutathione <=> 2 S-Adenosyl-homocysteine + 3 GSH + 2 H+ + DMAIII + 2 Ox-Thioredoxin (rxn58444)
Consumed in:
- GSH + DMAIII => H2O + dimethylarsino-glutathione (rxn57144)
- S-Adenosyl-L-methionine + DMAIII <=> L-Methionine + H+ + 5'-deoxy-5'-dimethylarsinoyl-adenosine (rxn59874)
- O2 + 2 DMAIII <=> 2 H+ + 2 Cacodylate (rxn59879)